Organism: Homo sapiens
Category: Drug Action

Compounds and other labels in the diagram:
Tolterodine

Pathway: Tolterodine Drug Metabolism Action Pathway (PW145132)